MNXR145480: S-adenosyl-L-methionine:cytochrome-c-L-lysine N6-methyltransferase

Reaction: S-adenosyl-L-homocysteine (MNXM1102167) + Protein N6,N6,N6-trimethyl-L-lysine (MNXM736898) = S-adenosyl-L-methionine (MNXM1363767) + Protein N6,N6-dimethyl-L-lysine (MNXM4089)
Mass and charge balanced.
EC numbers: 2.1.1.354 ([histone H3]-lysine(4) N-trimethyltransferase); 2.1.1.355 ([histone H3]-lysine(9) N-trimethyltransferase); 2.1.1.59 ([cytochrome c]-lysine N-methyltransferase); 2.1.1.60 (calmodulin-lysine N-methyltransferase)

The same reaction in each source database:
- KEGG R04867 (S-adenosyl-L-methionine:cytochrome-c-L-lysine N6-methyltransferase): S-Adenosyl-L-methionine + Protein N6,N6-dimethyl-L-lysine <=> S-Adenosyl-L-homocysteine + Protein N6,N6,N6-trimethyl-L-lysine
